A drug

[Properties]
- Formula: C23H25ClN2O4S
- Exact mass: 460.1224
- Mol weight: 460.97

[Efficacy]
- Immunomodulator, Sphingosine-1-phosphate receptor agonist

[Diseases]
- Multiple sclerosis

[Targets]
- S1PR1

[Pathways of the targets]
- Sphingolipid signaling pathway (hsa04071)
- Neuroactive ligand-receptor interaction (hsa04080)

Name of this drug: Ponesimod (USAN/INN)
KEGG drug D11215
Also called: Ponvory (TN)

[Classification]
- Anatomical Therapeutic Chemical (ATC) classification > L ANTINEOPLASTIC AND IMMUNOMODULATING AGENTS > L04 IMMUNOSUPPRESSANTS > L04A IMMUNOSUPPRESSANTS > L04AE Sphingosine-1-phosphate (S1P) receptor modulators > L04AE04 Ponesimod
- USP drug classification > Central Nervous System Agents > Multiple Sclerosis Agents > Ponesimod
- Target-based classification of drugs > G Protein-coupled receptors > Rhodopsin family > Sphingolipid > S1PR1
- New drug approvals in the USA [br08319.html] > New molecular entities and new therapeutic biological products
- New drug approvals in Europe [br08329.html] > European public assessment reports (EPAR) authorised medicine
- New drug approvals in the USA, Europe and Japan [br08328.html] > Approval dates by FDA, EMA and PMDA

[Comment]
- Treatment of multiple sclerosis, chronic graft- versus-host disease
- ATC code: L04AE04
- Product: D11215<US>

[Cross-references]
- CAS: 854107-55-4
- PubChem: 384585193
